Intrinsic Mechanical Cues and Their Impact on Stem Cells and Embryogenesis
Intrinsic Mechanical Cues and Their Impact on Stem Cells and Embryogenesis. Jonna Petzold, et al. Front Cell Dev Biol. 2021;9:761871. PMC8606660, F6

Hippo-dependent and Hippo-independent regulation of YAP/TAZ. YAP/TAZ are known to be regulated via the HIPPO signalling pathway and by a mechanically regulated HIPPO-independent mechanism. (Left) HIPPO control of YAP and TAZ. The HIPPO pathway regulates organ growth as well as cell proliferation, migration and differentiation. In tightly packed tissues, proliferation is regulated by contact inhibition via the HIPPO pathway. Tight junctions and adherens junctions between cells interact with and activate MST1/2, which recruit SAV1, and subsequently phosphorylate LATS1/2. This phosphorylation is facilitated by the scaffold proteins MOB1 A/B and NF2. In turn, LATS1/2 phosphorylate YAP/TAZ, leading to cytoplasmic sequestering of these proteins, and their eventual ubiquitination/degradation. F-actin has been proposed to regulate YAP/TAZ localisation via the HIPPO pathway by inhibiting LATS1/2 and/or upstream factors, thus preventing phosphorylation and cytoplasmic retention of YAP/TAZ. (Right) ECM stiffness also regulates YAP/TAZ in a HIPPO-independent mechanism. Cells interact with their ECM via integrins; in stiff environments, focal adhesion assembly is promoted, which activates Rho-ROCK signalling, which in turn activates F-actin stress fibre formation and translocation of YAP/TAZ to the nucleus, where these proteins regulate gene expression via activation of TEAD1-4. External application of force to the nucleus has also been shown to open nuclear pores and allow increased YAP/TAZ entry into the nucleus. Cytoskeletal inhibitors affect different parts of the mechanotransduction pathway; Y-27632 inhibits ROCK, Latrunculin A inhibits F-actin polymerisation and Blebbistatin inhibits Myosin (all depicted in red). MST1/2, mammalian ste-20-like kinases 1/2; SAV1, salvador family WW domain containing protein 1; LATS1/2, large tumour suppressors 1/2; MOB1 A/B, MOB kinase activator 1A; NF2, neurofibromatosis type 2; TEAD1-4, TEA domain family member 1-4; FAC, focal adhesion kinase. Created using Biorender.com.

Candidate Homo sapiens genes, from OCR of the figure and alias matching: NF2, MST1, SAV1, LATS2, LATS1, MOB1A, MOB1B, RHOA, RUNX2, ANKRD1
